MNXR178916: TRANS-RXNAVI-26524.ce.brachyexp.CPD0-1293_CPD0-1293

Reaction: PMF (MNXM01) [side 1] + isopropyl beta-D-galactopyranoside (MNXM58151) [side 1] = PMF (MNXM01) [side 2] + isopropyl beta-D-galactopyranoside (MNXM58151) [side 2]
Mass and charge balanced. Transport between compartments.

The same reaction in each source database:
- ModelSEED rxn29630 (TRANS-RXNAVI-26524.ce.brachyexp.CPD0-1293_CPD0-1293): H+ [outside] + beta-D-galactopyranoside, 1-methylethyl [outside] = H+ [inside] + beta-D-galactopyranoside, 1-methylethyl [inside]
